MNXR206011: reaction in the MetaNetX namespace

Reaction: D-glucuronate + losartan = losartan-2-N-beta-D-glucuronide + H2O
Mass and charge balanced.
Compounds:
- D-glucuronate (MNXM1105765; chebi:58720), C6H9O7, charge -1, SMILES O=C([O-])[C@H]1OC(O)[C@H](O)[C@@H](O)[C@@H]1O
- losartan (MNXM1108372; chebi:6541), C22H23ClN6O, charge 0, SMILES CCCCC1=NC(Cl)=C(CO)N1CC1=CC=C(C2=CC=CC=C2C2=NN=NN2)C=C1
- losartan-2-N-beta-D-glucuronide (MNXM127424; chebi:149507), C28H30ClN6O7, charge -1, SMILES CCCCC1=NC(Cl)=C(CO)N1CC1=CC=C(C2=CC=CC=C2C2=NN([C@@H]3O[C@H](C(=O)[O-])[C@@H](O)[C@H](O)[C@H]3O)N=N2)C=C1
- H2O (WATER; mnx:WATER), H2O, charge 0, SMILES [H]O[H]

The same reaction in each source database:
- VMH LSTNM7_GLCAASE: Water + Losartan-N2-glucuronide / Losartan-M7 => h + D-glucuronate + Losartan
- VMH LSTNM7_GLCAASEe: Water + Losartan-N2-glucuronide / Losartan-M7 => D-glucuronate + h + Losartan
- VMH LSTNM7_GLCAASEepp: Water + Losartan-N2-glucuronide / Losartan-M7 => D-glucuronate + h + Losartan
